lysine---8-amino-7-oxononanoate aminotransferase
KEGG ortholog K19563
Symbol: bioA, bioK
EC: 2.6.1.105

Reactions catalysed
  L-Lysine + 8-Amino-7-oxononanoate <=> L-2-Aminoadipate 6-semialdehyde + 7,8-Diaminononanoate (R10699)

Pathways
  Biotin metabolism (map00780)
  Metabolic pathways (map01100)
  Biosynthesis of cofactors (map01240)

Modules
  Biotin biosynthesis, pimeloyl-ACP/CoA => biotin (M00123)
  Biotin biosynthesis, BioI pathway, long-chain-acyl-ACP => pimeloyl-ACP => biotin (M00573)
  Biotin biosynthesis, BioW pathway, pimelate => pimeloyl-CoA => biotin (M00577)

Functional classification
  Enzymes > 2. Transferases > 2.6  Transferring nitrogenous groups > 2.6.1  Transaminases > 2.6.1.105  lysine---8-amino-7-oxononanoate transaminase

Genes in model organisms
  Bacillus subtilis subsp. subtilis 168: bioA

Cross-references
  COG: COG0161

References
  Van Arsdell SW et al. Removing a bottleneck in the Bacillus subtilis biotin pathway: bioA utilizes lysine rather than S-adenosylmethionine as the amino donor in the KAPA-to-DAPA reaction. Biotechnol Bioeng 91:75-83 (2005) doi:10.1002/bit.20488
